RBM12 (RNA binding motif protein 12)
Signalling relations curated in SPIKE. Organism: Homo sapiens.

Interacts with: CD2BP2 [PMID 16000308]; PELI2 (IP) [PMID 16713569]; TBC1D4 (Y2H) [PMID 12421765, 17145710]; GIGYF2 (Y2H) [PMID 16120600]